Automatic matches of the figure's words to Homo sapiens gene names (unchecked): SPHK2, SPHK1, STAT3, YAP1, KLF4, NOTCH3

Caption: Reconstruction of the sphingolipid signaling network. The bioactive sphingolipid S1P, synthesized by SphK1/2, regulates cell proliferation and inflammation. In PH, elevated S1P levels bind to S1PR1–5 receptors and activate downstream pathways, including the YAP, JAK/STAT, and ERK pathway, thereby promoting the transcription of EGR1, SPHK1, KLF4, and Notch3. These changes ultimately drive cell proliferation and amplify inflammatory responses. Additionally, endothelial-derived EMAP II further triggers the SphK2/S1P axis, specifically inducing histone acetylations in PASMCs, which contribute to pulmonary vascular remodeling. Red arrows in the figure denote the upregulated expression of target molecules in PH. EGR1: Early growth response 1; EMAP II: Endothelial monocyte-activating polypeptide II; ERK1/2: Extracellular signal-regulated kinase 1/2; H3K9: Histone H3 lysine 9; KLF4: Krüppel-like factor 4; Notch3: Notch receptor 3; S1P: Sphingosine-1-phosphate; S1PR1–5 (labeled SIPR1-5 in figure): Sphingosine-1-phosphate receptors 1–5; SPHK1/2: Sphingosine kinase 1/2; STAT3: Signal transducer and activator of transcription 3; YAP1: Yes-associated protein 1. This figure was created with BioRender.com
Paper: Roles of Lipid Metabolism in Pulmonary Hypertension: Friend or Foe?. Wei Huang, et al. Biomolecules. 2025 Dec;15(12). PMC12730498, F4
Pathway figure: Reconstruction of the sphingolipid signaling network
